# L-ectoine synthase (gene ECTC, UniProt B4R981, HMDBP12073); also called N-acetyldiaminobutyrate dehydratase

Organism: Phenylobacterium zucineum HLK1
EC: 4.2.1.108
Specific function: Catalyzes the circularization of gamma-N-acetyl-alpha,gamma-diaminobutyric acid (ADABA) to ectoine (1,4,5,6-tetrahydro-2-methyl-4-pyrimidine carboxylic acid), which is an excellent osmoprotectant.
Domains: Ectoine_synth (PF06339)

## Pathways
ectoine biosynthesis; Glycine, serine and threonine metabolism (map00260); Microbial metabolism in diverse environments (map01120)

## Associated metabolites
Ectoine

## Gene Ontology
Biological process: ectoine biosynthetic process
Molecular function: ectoine synthase activity

## References
PMID 18700039